A mathematical model (Homo sapiens)

Compartments: compartment (size 1)

Species
- C: initial 1; EFO:0000311
- B: initial 1; BTO:0000776
- T: initial 1; BTO:0000782

Reactions
1. Formation of cancer cell: (nothing) => C
   rate = compartment * Function_for_formation_of_cancer_cell(alpha_1, C, beta_1)
   NCIT:C25513
2. Removal of cancer cell by the action of B cell and T cell: C => (nothing)
   modifiers: B (raises the rate), T (raises the rate)
   rate = compartment * Function_for_removal_of_cancer_cell(gamma_1, C, B, gamma_2, T)
   NCIT:C64914
3. activation of B cell induced by cancer cell: (nothing) => B
   modifier: C (raises the rate)
   rate = compartment * Function_for_activation_of_B_cell_induced_by_cancer_cell(alpha_2, C, B, beta_2, gamma_1)
   NCIT:C64382
4. Removal of B cell: B => (nothing)
   rate = compartment * Function_for_removal_of_B_cell(delta_1, B)
   NCIT:C64914
5. Activation of T cell induced by cancer cell: (nothing) => T
   modifier: C (raises the rate)
   rate = compartment * Function_for_activation_of_T_cell_induced_by_cancer_cell(alpha_3, C, T, beta_3, gamma_2)
   NCIT:C64382
6. Removal of T cell: T => (nothing)
   rate = compartment * Function_for_removal_of_T_cell(delta_2, T)
   NCIT:C64914

Rules and equations
- delta_2 = ln(2) / 4
- delta_1 = ln(2) / 7

Functions
- Function_for_formation_of_cancer_cell(alpha_1, C, beta_1) = alpha_1 * C * (1 - C / beta_1)
- Function_for_removal_of_B_cell(delta_1, B) = delta_1 * B
- Function_for_removal_of_cancer_cell(gamma_1, C, B, gamma_2, T) = gamma_1 / (1 + gamma_1 * C) * C * B + gamma_2 / (1 + gamma_2 * C) * C * T
- Function_for_activation_of_B_cell_induced_by_cancer_cell(alpha_2, C, B, bata_2, gamma_1) = alpha_2 * C * B * (1 - B / bata_2) * gamma_1 / (1 + gamma_1 * C)
- Function_for_activation_of_T_cell_induced_by_cancer_cell(alpha_3, C, T, beta_3, gamma_2) = alpha_3 * C * T * (1 - T / beta_3) * gamma_2 / (1 + gamma_2 * C)
- Function_for_removal_of_T_cell(delta_2, T) = delta_2 * T

Parameters
alpha_1 = 0.05; alpha_2 = 0.31; alpha_3 = 0.5; gamma_1 = 0.5; gamma_2 = 0.65; beta_1 = 10; beta_2 = 3; beta_3 = 3

This is Bianca2013 - Persistence analysis in a Kolmogorov-type model for cancer-immune system competition (BioModels BIOMD0000000900).

Organism: Homo sapiens
Publication: doi:10.1063/1.4825874, doi:10.4039/entm9745fv
Annotated as: GO:0006955

Persistence analysis in a Kolmogorov-type model for cancer-immune system competition AIP Conference Proceedings 1558, 1797 (2013); https://doi.org/10.1063/1.4825874 C. Bianca Dipartimento di Scienze Matematiche, Politecnico di Torino, Torino, Italy F. Pappalardo Dipartimento di Scienza del Farmaco, Università degli Studi di Catania, Catania, Italy M. Pennisi and M. A. Ragusa Dipartimento di Matematica e Informatica, Università degli Studi di Catania, Catania, Italy